Proposed schematic illustration of the mechanism by which ACh exerts its endothelial protective effects against H/R injury in the present study
Acetylcholine ameliorates endoplasmic reticulum stress in endothelial cells after hypoxia/reoxygenation via M3 AChR-AMPK signaling. Xueyuan Bi, et al. Cell Cycle. 2015 Aug 3;14(15):2461-2472. PMC4613452, Figure 8

Proposed schematic illustration of the mechanism by which ACh exerts its endothelial protective effects against H/R injury in the present study. (1) H/R induces ER stress in endothelial cell; (2) H/R upregulates the expression of CHOP and cleaved caspase-12 as well as TUNEL positive HUVECs; (3) ACh activates M3 AChR to elicit its endothelial protection; (4) ACh enhances AMPK phosphorylation, thereby inhibits pro-apoptotic cascades; (5) ACh decreases ER stress and apoptosis during H/R in endothelial cells, presumably by M3 AChR signaling pathway. ACh, acetylcholine; AMPK, AMP-activated protein kinase; ATF6, activating transcription factor 6; CHOP, C/EBP homologous protein; ER, endoplasmic reticulum; GRP78, glucose-regulated protein 78; H/R, hypoxia/reoxygenation; IRE1, inositol-requiring kinase 1; M3 AChR, type-3 muscarinic acetylcholine receptor; PERK, protein kinase-like ER kinase; TUNEL, terminal deoxynucleotidyl transferase mediated dUTP-biotin nick end labeling; 4-DAMP, 4-diphenylacetoxy-N-methylpiperidine methiodide; 4-PBA, 4-phenyl butyric acid.
